KYAT3 (cysteine conjugate-beta lyase 2)
Signalling relations curated in SPIKE. Organism: Homo sapiens.

- Interacts with: RABIF (Y2H) [PMID 16169070]; PIP5K1B (Y2H) [PMID 16169070]